MNXR157110: Exchange of Sphingomyelin (D18:1/20:0)

Reaction: Sm (D18:1/20:0), Sphingomyelin (MNXM744895) [side 1] = Sm (D18:1/20:0), Sphingomyelin (MNXM744895) [side 2]
Mass and charge balanced. Transport between compartments.
Compounds:
- Sm (D18:1/20:0), Sphingomyelin (MNXM744895; biggM:sphmyln18120_hs), C43H88N2O6P, charge 1, SMILES CCCCCCCCCCCCC/C=C/C(O)C(COP(=O)(O)OCC[N+](C)(C)C)NC(=O)CCCCCCCCCCCCCCCCCCC

The same reaction in each source database:
- BiGG EX_sphmyln18120_hs_e (Exchange of Sphingomyelin (D18:1/20:0)): Sm (D18:1/20:0), Sphingomyelin [model boundary] = Sm (D18:1/20:0), Sphingomyelin [extracellular]
- BiGG SPHMYLN18120_hs_SECt (Transport of Sphingomyelin (D18:1/20:0)): Sm (D18:1/20:0), Sphingomyelin [extracellular] = Sm (D18:1/20:0), Sphingomyelin [cytosol]
